Ethylnitrosourea
Danio rerio, Comparative Toxicogenomics Database, MeSH D005038

Ethylnitrosourea results in increased mutagenesis of gene:
- arhgef7b (PMID 17573532)
- med12 (PMID 16344459)
- rax (PMID 16818451)
- slc17a8 (PMID 18305245)

Interactions in context:
- MSH6 gene mutant form results in decreased susceptibility to Ethylnitrosourea (PMID 18522974)
